5-methoxycarbonylmethyl-2-thiouridine-tRNA biosynthesis in Cryptococcus deneoformans (strain JEC21 / ATCC MYA-565) (Cryptococcus neoformans var. neoformans serotype D)

Class: tRNA modification

Member: Cytoplasmic tRNA 2-thiolation protein 1, gene NCS6 (CNE04150), UniProt P0CS70, EC 2.7.7.-
  Location: Cytoplasm
  Function: Plays a central role in 2-thiolation of mcm(5)S(2)U at tRNA wobble positions of tRNA(Lys), tRNA(Glu) and tRNA(Gln). Directly binds tRNAs and probably acts by catalyzing adenylation of tRNAs, an intermediate required for 2-thiolation. It is unclear whether it acts as a sulfurtransferase that transfers sulfur from thiocarboxylated URM1 onto the uridine of tRNAs at wobble position. Prior mcm(5) tRNA modification by the elongator complex is required for 2-thiolation. May also be involved in protein urmylation.
  Evidence for the pathway: by sequence model
